Meta-analysis highlights the key drought responsive genes in genes: PEPC and TaSAG7 are hubs response networks
Meta-analysis highlights the key drought responsive genes in genes: PEPC and TaSAG7 are hubs response networks. Sahar Shojaee, et al. J Genet Eng Biotechnol. 2022 Dec;20:127. PMC9468207, F6

KEGG pathway maps of glyoxylate and dicarboxylate metabolism and pyruvate metabolism. TaSAG7 and PEPC genes are active in these two pathways, which are important genes in drought tolerance

Automatic matches of the figure's words to Homo sapiens gene names (unchecked): AN, ENG, REN, SI, DES
